RPL23A: pathway-derived functional interactions
Reactome functional interaction network. Organism: Homo sapiens.

- RPL23A acts on [catalysis, same complex, shared input] EEF1A1.
- RPL23A acts on [catalysis] EIF2S1, EIF2S2, EIF2S3.
- RPL23A acts on and is acted on by [catalysis, same complex, shared input] FAU, RPL10, RPL10A, RPL11, RPL12, RPL13, RPL13A, RPL14, RPL15, RPL17, RPL18, RPL18A, RPL19, RPL21, RPL22, RPL23, RPL24, RPL26, RPL27, RPL27A, RPL28, RPL29, RPL3, RPL30, RPL31, RPL32, RPL34, RPL35, RPL35A, RPL36, RPL36A, RPL37, RPL37A, RPL38, RPL39, RPL4, RPL41, RPL5, RPL6, RPL7, RPL7A, RPL8, RPL9, RPLP0, RPLP1, RPLP2, RPS10, RPS11, RPS12, RPS13, RPS14, RPS15, RPS15A, RPS16, RPS17, RPS18, RPS19, RPS2, RPS20, RPS21, RPS23, RPS24, RPS25, RPS26, RPS27, RPS27A, RPS28, RPS29, RPS3, RPS3A, RPS4X, RPS4Y1, RPS5, RPS6, RPS7, RPS8, RPS9, RPSA, UBA52.
- RPL23A is acted on by [activation] DNAJC3, GRSF1.
- RPL23A is acted on by [catalysis, same complex, shared input] SECISBP2.
- RPL23A is acted on by [catalysis] SEC11A, SEC11C, SPCS1, SPCS2, SPCS3.
- RPL23A is functionally linked, without direction, to [same complex, shared input] CASC3, DDOST, EEFSEC, EIF4A3, EIF4G1, EIF5B, ETF1, GSPT1, GSPT2, IMPACT, MAGOH, MAGOHB, NCBP1, NCBP2, PABPC1, PPP2CA, PPP2R1A, PPP2R2A, RBM8A, RNPS1, RPN1, RPN2, SEC61B, SEC61G, SMG1, SMG5, SMG6, SMG7, SMG8, SMG9, SRP14, SRP19, SRP54, SRP68, SRP72, SRP9, SRPRA, SRPRB, SSR1, SSR2, SSR3, SSR4, TRAM1, UPF1, UPF2, UPF3A, UPF3B.
- RPL23A is functionally linked, without direction, to [same complex] EIF2AK4, GCN1.
- RPL23A is functionally linked, without direction, to [shared input] DCP1A, EEF2, EIF1AX, PNRC2.